UGT1A9 (Homo sapiens): relations recorded in KEGG
The pairs below are inferred automatically from reactions and complexes. Any citations are for those, not for the pair itself.

UGT1A9 catalyses a step that follows the step catalysed by ENTPD3; EXTL3; GBGT1; GCNT3; GCNT4; PLOD3; PNPT1.
UGT1A9 catalyses a step that precedes the step catalysed by AK3; ENTPD3; ENTPD5; EXTL3; GBGT1; GCNT3; GCNT4; PLOD3; PNPT1.